# Indium In-111 pentetate Drug Metabolism (SMP0130595)

Organism: Homo sapiens
Category: Metabolite Pathway / Metabolic

## Description
Indium In-111 pentetate is a drug that is not metabolized by the human body as determined by current research and biotransformer analysis. Indium In-111 pentetate passes through the liver and is then excreted from the body mainly through the kidney.

## Proteins
Solute carrier organic anion transporter family member 1B1 (SLCO1B1, Q9Y6L6)

## Compounds and other labels in the diagram
Liver

## References
PMID 29126136, PMID 10358072, PMID 10601278, PMID 10644574